YNCI0009W (SGD:S000006742)
GO-CAM causal activity model. Organism: Saccharomyces cerevisiae S288C.

Annotated activities:
- YNCI0009W acts in translational elongation [curator inference: PMID 9023104]
- YNCI0009W has triplet codon-amino acid adaptor activity [match to sequence model: PMID 9023104]
Other statements:
- YNCI0009W (located in cytosol) [curator inference: PMID 9023104]